Organism: Bacillus subtilis 168
Source: SubtiWiki functional category

Genes and their functions:
- efeB (BSU_38260): ferrous iron conversion
   product: heme peroxidase in elemental iron uptake
   EC: 1.11.1.-
   reaction: oxidizes ferrous iron to ferric iron for uptake by efeO-efeU [PMID 23764491]; eliminates reactive oxygen species that accumulate in the presence of ferrous iron [PMID 23764491]; peroxide detoxification under microaerobic conditions [PMID 23764491]
   cofactors: protoheme IX [PMID 23764491]
   effectors: activity is increased in the presence of efeO due to the displacement of ferric iron [PMID 23764491]
   localization: extracellular, secreted by the tatAY-tatCY complex [PMID 15554971]; tatAY-tatCY-dependent export of efeB requires a functional wprA [PMID 23180473]; forms a membrane-bound complex with efeU and efeO for iron uptake [PMID 23180473, 23764491]; attached to the membrane via efeU [PMID 23764491]
- efeO (BSU_38270): elemental iron uptake
   product: elemental iron uptake system (binding protein)
   reaction: binds ferric iron (Fe(III)) with strong selectivity [PMID 23764491]
   localization: membrane [PMID 18763711]; extracytosolic lipoprotein [PMID 23764491]
- efeU (BSU_38280): elemental iron uptake
   product: elemental iron uptake system (permease)
   localization: cell membrane (according to UniProt)

This is the category Elemental iron transport system

Parent categories: Metabolism > Additional metabolic pathways > Iron metabolism
